CYP3A4 (cytochrome P450, family 3, subfamily A, polypeptide 4)
Signalling relations curated in SPIKE. Organism: Homo sapiens.

Upstream: RXR-PXR activates (+) CYP3A4 by transcription regulation [Duniec-Dmuchowski 2009, PMID 19158313]
Upstream: VDR activates (+) CYP3A4 by transcription regulation [Drocourt 2002, PMID 11991950]
Upstream: HNF4A regulates (effect not stated) CYP3A4 by transcription regulation [Matsumura 2004, PMID 14742674] [Tirona 2003, PMID 12514743]
Interacts with: BYSL (IP) [PMID 16713569]